Organism: Geobacter metallireducens (strain ATCC 53774 / DSM 7210 / GS-15)

Sub-pathway: 5-amino-1-(5-phospho-D-ribosyl)imidazole-4-carboxamide from 5-amino-1-(5-phospho-D-ribosyl)imidazole-4-carboxylate
Step 1 of 2: Phosphoribosylaminoimidazole-succinocarboxamide synthase, gene purC (Gmet_0916), UniProt Q39X66, EC 6.3.2.6
  5-amino-1-(5-phospho-D-ribosyl)imidazole-4-carboxylate + L-aspartate + ATP = (2S)-2-[5-amino-1-(5-phospho-beta-D-ribosyl)imidazole-4-carboxamido]succinate + ADP + phosphate + 2 H(+) [RHEA:22628]
  Evidence for the pathway: by sequence model

Sub-pathway: 5-formamido-1-(5-phospho-D-ribosyl)imidazole-4-carboxamide from 5-amino-1-(5-phospho-D-ribosyl)imidazole-4-carboxamide (10-formyl THF route)
Step 1 of 1: Bifunctional purine biosynthesis protein PurH, gene purH (Gmet_2905), UniProt Q39RK1, EC 2.1.2.3, 3.5.4.10
  (6R)-10-formyltetrahydrofolate + 5-amino-1-(5-phospho-beta-D-ribosyl)imidazole-4-carboxamide = 5-formamido-1-(5-phospho-D-ribosyl)imidazole-4-carboxamide + (6S)-5,6,7,8-tetrahydrofolate [RHEA:22192]
  IMP + H2O = 5-formamido-1-(5-phospho-D-ribosyl)imidazole-4-carboxamide [RHEA:18445]
  Evidence for the pathway: by sequence model

Sub-pathway: IMP from 5-formamido-1-(5-phospho-D-ribosyl)imidazole-4-carboxamide
Step 1 of 1: Bifunctional purine biosynthesis protein PurH, gene purH (Gmet_2905), UniProt Q39RK1, EC 2.1.2.3, 3.5.4.10
  (6R)-10-formyltetrahydrofolate + 5-amino-1-(5-phospho-beta-D-ribosyl)imidazole-4-carboxamide = 5-formamido-1-(5-phospho-D-ribosyl)imidazole-4-carboxamide + (6S)-5,6,7,8-tetrahydrofolate [RHEA:22192]
  IMP + H2O = 5-formamido-1-(5-phospho-D-ribosyl)imidazole-4-carboxamide [RHEA:18445]
  Evidence for the pathway: by sequence model

Sub-pathway: N(2)-formyl-N(1)-(5-phospho-D-ribosyl)glycinamide from N(1)-(5-phospho-D-ribosyl)glycinamide (formate route)
Step 1 of 1: Formate-dependent phosphoribosylglycinamide formyltransferase, gene purT (Gmet_3193), UniProt Q39QR8, EC 6.3.1.21
  N(1)-(5-phospho-beta-D-ribosyl)glycinamide + formate + ATP => N(2)-formyl-N(1)-(5-phospho-beta-D-ribosyl)glycinamide + ADP + phosphate + H(+) [RHEA:24829]
  Function: Involved in the de novo purine biosynthesis. Catalyzes the transfer of formate to 5-phospho-ribosyl-glycinamide (GAR), producing 5-phospho-ribosyl-N-formylglycinamide (FGAR). Formate is provided by PurU via hydrolysis of 10-formyl-tetrahydrofolate.
  Evidence for the pathway: by sequence model

Sub-pathway: 5-amino-1-(5-phospho-D-ribosyl)imidazole from N(2)-formyl-N(1)-(5-phospho-D-ribosyl)glycinamide
Step 2 of 2: Phosphoribosylformylglycinamidine cyclo-ligase, gene purM (Gmet_1844), UniProt Q39UK1, EC 6.3.3.1
  2-formamido-N(1)-(5-O-phospho-beta-D-ribosyl)acetamidine + ATP = 5-amino-1-(5-phospho-beta-D-ribosyl)imidazole + ADP + phosphate + H(+) [RHEA:23032]
  Location: Cytoplasm
  Evidence for the pathway: by sequence model

Pathway: IMP biosynthesis via de novo pathway (purine metabolism) in Geobacter metallireducens (strain ATCC 53774 / DSM 7210 / GS-15).
